Prkce (MGI:MGI:97599)
GO-CAM causal activity model. Organism: Mus musculus.

Annotated activities:
- Prkce has diacylglycerol-dependent, calcium-independent serine/threonine kinase activity [PMID 10879655]
- Prkce has ethanol binding [PMID 19432558]
- Prkce acts causally upstream of or within cellular response to prostaglandin E stimulus [PMID 23479225]
- Prkce acts causally upstream of or within cellular response to hypoxia (occurs in lens epithelial cell; occurs in lens epithelium) [PMID 18070622]
- Prkce acts causally upstream of or within positive regulation of synaptic transmission, GABAergic [PMID 17875639]
- Prkce acts causally upstream of or within positive regulation of canonical NF-kappaB signal transduction [PMID 11696589]
- Prkce acts causally upstream of or within regulation of peptidyl-tyrosine phosphorylation [PMID 11940581]
- Prkce acts causally upstream of or within cellular response to ethanol (occurs in hippocampus; occurs in CNS neuron (sensu Vertebrata)) [PMID 17875639]
- Prkce acts causally upstream of or within positive regulation of MAPK cascade [PMID 11696589, PMID 11884367]
- Prkce acts causally upstream of or within positive regulation of mucus secretion [PMID 17728398]
- Prkce acts causally upstream of or within cellular response to ethanol (occurs in CNS neuron (sensu Vertebrata); occurs in cerebral cortex) [PMID 17875639]
- Prkce acts causally upstream of or within response to morphine [PMID 16899053]
- Prkce acts causally upstream of or within locomotory exploration behavior [PMID 17908177]
- Prkce acts causally upstream of or within regulation of lipid metabolic process [PMID 19401415]
- Prkce acts causally upstream of or within regulation of insulin secretion involved in cellular response to glucose stimulus [PMID 19401415]
- Prkce acts causally upstream of or within lipopolysaccharide-mediated signaling pathway [PMID 11696589]
- Prkce acts causally upstream of or within positive regulation of cell-substrate adhesion [PMID 15949469]
- Prkce acts causally upstream of or within protein phosphorylation [PMID 12551921]
- Prkce acts causally upstream of or within regulation of release of sequestered calcium ion into cytosol (occurs in macrophage; occurs in peritoneal cavity) [PMID 15905535]
- Prkce acts causally upstream of or within chemosensory behavior [PMID 11606660]
- Prkce acts causally upstream of or within macrophage activation involved in immune response [PMID 11696589]
- Prkce acts causally upstream of or within positive regulation of insulin secretion [PMID 12837755]
- Prkce acts causally upstream of or within positive regulation of lipid catabolic process [PMID 19401415]
- Prkce acts causally upstream of or within regulation of release of sequestered calcium ion into cytosol [PMID 23479225]
- Prkce has protein serine/threonine kinase activity; input Gabrg2 [PMID 17875639]
- Prkce has signaling receptor activator activity; input Gabrg2 [PMID 17875639]
Other statements:
- Prkce (located in cytoplasm) [PMID 14613966]
- Prkce (located in cytosol (part of heart)) [PMID 11884367]
- Prkce (located in membrane) [PMID 18323529]
- Prkce (located in mitochondrion (part of heart)) [PMID 11884367]
- Prkce (located in nucleus) [PMID 14613966]